Organism: Homo sapiens
Source: UniProt family, subfamily

Members (7):
- ADGRB1, ADGRE5, ADGRG1, ADGRL3, CELSR1, CELSR2, CELSR3

Category: LN-TM7